beta-Alanine metabolism - general in Dolosigranulum pigrum
Subsystem of iDPM21RW: Model of Dolosigranulum pigrum 83VPs KB5 (BioModels MODEL2012220003), a genome-scale metabolic model of Dolosigranulum pigrum. It holds 2 reactions.

- Beta-Alanine + Pyruvate ⇌ L-Alanine + Malonate semialdehyde in the cytosol. B alanine pyruvate aminotransferase (EC 2.6.1.18), no gene assigned.
- Beta-Alanine + ATP + (R)-Pantoate → AMP + H+ + (R)-Pantothenate + Diphosphate in the cytosol. Pantothenate synthase (EC 6.3.2.1), no gene assigned.